Automatic matches of the figure's words to Homo sapiens gene names (unchecked): CYP3A4, CYP3A5, CYP2C9

Caption: Orally administered statins (open circles) enter intestinal cells passively or through active transport. Simvastatin, atorvastatin, and lovastatin may undergo oxidative metabolism by CYP3A4/5 enzymes (triangles) within the intestinal cell. Next, statins are transported through the bloodstream into hepatocytes. OATP1B1 is one of several transporters responsible for hepatic uptake of statins. In the liver, statins competitively bind to the active site of HMG-CoA reductase, inhibiting the conversion of HMG-CoA to mevalonic acid (depicted by blunt-ended arrow), which is an early step in the cholesterol synthesis pathway (shown in center of hepatocyte). Simvastatin, lovastatin, and atorvastatin are metabolized by CYP3A4/5, while fluvastatin is metabolized primarily by CYP2C9 (metabolites depicted by triangles). Pravastatin, pitavastatin, and rosuvastatin undergo limited cytochrome P450-mediated metabolism. In addition, statins may also undergo glucuronidation or sulfation mediated by polymorphic glucuronosyltransferase and sulfotransferase enzymes (metabolites shown as squares). Finally, statins may be transported out of the hepatocyte and into bile for elimination or into the bloodstream for renal elimination.Estrogens (filled circles) may be administered orally or transdermally, or may be endogenously produced. Orally administered estrogens must pass through the intestinal cells where CYP3A4/5-mediated metabolism may occur (metabolites shown as inverted triangles). Transdermally administered estrogens and endogenous estrogens enter the hepatocytes from the blood where they may be metabolized by CYP3A4/5 and/or undergo sulfate and glucuronide conjugation (diamonds), similar to statins. Sulfate- and glucuronide-conjugated estrogens may use the same transporters as statins, including OATP1B1.
Paper: Statin Therapy: Does Sex Matter?. Stephanie S. Faubion, et al. Menopause. ;26(12):1425-1435. PMC7664983, F1
Pathway figure: Action of Statins and Potential Interactions with Estrogen
